# TSTD2
Organism: Homo sapiens
Identifier: Q5T7W7
Protein name: Thiosulfate sulfurtransferase/rhodanese-like domain-containing protein 2

Regulation collected from pathway and interaction resources:
1. AR (Androgen receptor) regulates transcription of TSTD2 [HTRIdb; PMID 20610535]
2. Binding partners, no direction known: IKZF3 [HINT, HuRI, IntAct; PMID 26871637, 25416956, 31515488, 32296183]; VPS52 [HuRI, IntAct; PMID 25416956, 32296183]

Intercellular roles and location: intracellular